Organism: Homo sapiens

Regulation collected from pathway and interaction resources:
1. CD28 (T-cell-specific surface glycoprotein CD28) acts on [this gene product] [Cellinker; PMID 32589946]

Intercellular roles and location: adhesion, cell adhesion, cell surface, intracellular, plasma membrane, transmembrane, transmembrane predicted

Target: TMEM95
Identifier: Q3KNT9
Protein name: Sperm-egg fusion protein TMEM95